Imidosuccinate degradation pathway (EAWAG Biocatalysis/Biodegradation Database)

Iminodisuccinate is a synthetic, medium-strong, pentadentate member of the aminopolycarboxylate chelator family. It chelates alkaline earth or other heavy metal ions and can substitute for ethylenediaminetetraacetic acid in a variety of applications. The standard synthesis of iminodisuccinate results in a mixture of its three epimers: (R,R)-iminodisuccinate, (S,S)-iminodisuccinate, and the meso (R,S)-iminodisuccinate.
Iminodisuccinate degradation is initiated by an epimerase that interconverts the epimers (R,R)-iminodisuccinate, (R,S)-iminodisuccinate, and (S,S)-iminodisuccinate (Lohkamp et al., 2006). The carbon-nitrogen bond in (R,S)-iminodisuccinate or (S,S)-iminodisuccinate, but not (R,R)-iminodisuccinate, is cleaved by iminodisuccinate lyase. This nonhydrolytic cleavage of (S,S)-iminodisuccinate produces fumarate and L-aspartate. Cleavage of (R,S)-iminodisuccinate results in D-aspartate and fumarate (Cokesa et al., 2004).
Organisms known to start this pathway: Achromobacter xylosoxidans sp. xylosoxidans; Agrobacterium tumefaciens BY6; Ralstonia sp. SLRS7.

Reactions in order from the starting compound:
1. iminodisuccinate epimerase (EC 5.1.1.-): (R,R)-Iminodisuccinate ([O-]C(=O)CC(N[C@H](CC([O-])=O)C([O-])=O)C([O-])=O) => (R,S)-Iminodisuccinate ([O-]C(=O)C[C@@H](N[C@@H](CC([O-])=O)C([O-])=O)C([O-])=O); reference: Cokesa Z, Knackmuss HJ, Rieger PG. Appl Environ Microbiol (2004) 70(7): 3941-7.
2. iminodisuccinate epimerase (EC 5.1.1.-): (R,S)-Iminodisuccinate ([O-]C(=O)C[C@@H](N[C@@H](CC([O-])=O)C([O-])=O)C([O-])=O) => (S,S)-Iminodisuccinate ([O-]C(=O)C[C@H](N[C@@H](CC([O-])=O)C([O-])=O)C([O-])=O); reference: Cokesa Z, Knackmuss HJ, Rieger PG. Appl Environ Microbiol (2004) 70(7): 3941-7.
3. iminodisuccinate lyase (EC 4.3.3.-): (R,S)-Iminodisuccinate ([O-]C(=O)C[C@@H](N[C@@H](CC([O-])=O)C([O-])=O)C([O-])=O) => Fumarate ([O-]C(=O)\C=C\C([O-])=O) + D-Aspartate (N[C@H](CC([O-])=O)C([O-])=O); reference: Cokesa Z, Knackmuss HJ, Rieger PG. Appl Environ Microbiol (2004) 70(7): 3941-7.
4. iminodisuccinate lyase (EC 4.3.3.-): (S,S)-Iminodisuccinate ([O-]C(=O)C[C@H](N[C@@H](CC([O-])=O)C([O-])=O)C([O-])=O) => Fumarate ([O-]C(=O)\C=C\C([O-])=O) + L-Aspartate (N[C@@H](CC([O-])=O)C([O-])=O); reference: Cokesa Z, Knackmuss HJ, Rieger PG. Appl Environ Microbiol (2004) 70(7): 3941-7.

Text map:
      (R,R)-Iminodisuccinate
Achromobacter xylosoxidans sp. xylosoxidans
   Agrobacterium tumefaciens BY6
        Ralstonia sp. SLRS7
                 |
                 |
iminodisuccinate |
   epimerase     |
                 |               iminodisuccinate
                 v                   epimerase
       (R,S)-Iminodisuccinate ----------------------> (S,S)-Iminodisuccinate
                 |                                               |
                 |                                               |
iminodisuccinate |                              iminodisuccinate |
     lyase       |                                   lyase       |
                 |                                               |
                 |                                               |
                 v                                               v
            D-Aspartate  +  Fumarate                          Fumarate  +  L-Aspartate
                 |             |                                 |              |
                 |             |                                 |              |
                 |             |                                 |              |
                 |             +---------------------------------+              |
                 |                             |                                |
                 |                             |                                |
                 |                             v                                |
                 |                  Intermediary Metabolism                     |
                 |                                                              |
                 v                                                              v
      Intermediary Metabolism                                        Intermediary Metabolism